Pathway figure: Schematic outlining the signaling pathways controlling mechanically induced chromatin condensation
Paper: Mechanically Induced Chromatin Condensation Requires Cellular Contractility in Mesenchymal Stem Cells. Su-Jin Heo, et al. Biophys J. 2016 Aug 23;111(4):864-874. PMC5002070, F7

Caption: Schematic outlining the signaling pathways controlling mechanically induced chromatin condensation. Actomyosin-based cellular contractility is critical for mechanically induced chromatin condensation in MSCs. DL induces ATP release within 30 s and depends on baseline cellular contractility. This ATP release in turn activates P2Rs (P2 receptors) and the resultant increase in intracellular Ca2+ activates the Rho/ROCK signaling pathway and cell contractility, amplifying the load-induced mechanical response. This ultimately culminates at longer time points in alterations in chromatin condensation. Although the precise mechanism remains undefined, inhibition of the transforming growth factor-β (TGF-β) superfamily decreases baseline cellular contractility, blocking the first step in load-induced chromatin condensation response. Solid lines: defined pathways, dashed lines: undefined pathways. To see this figure in color, go online.
